CDC20 (cell division cycle 20 homolog (S. cerevisiae))
Signalling relations curated in SPIKE. Organism: Homo sapiens.

Member of: APC/CDC20 (complex); hBUBR1:hBUB3:MAD2*:CDC20 complex (complex); APC/C-CDC20 (complex); Cdc20:Phospho-APC/C (complex)
Upstream: E2F4 activates (+) CDC20 by transcription regulation. CDTYPE:UNKNOWN_TRANSITION
CELLDESIGNER_TYPE: TRANSCRIPTIONGenerated from Curie catalysis cre1102 and reaction (re1102) [Calzone 2008, PMID 18319725]
Upstream: E2F3 activates (+) CDC20 by transcription regulation. CDTYPE:UNKNOWN_TRANSITION
CELLDESIGNER_TYPE: TRANSCRIPTIONGenerated from Curie catalysis cre1057 and reaction (re1057) [Calzone 2008, PMID 18319725]
Upstream: cyclin B1*/CDC2 activates (+) CDC20. PMID: 15840442 Generated from Curie catalysis re255_c_s748 and reaction () [Calzone 2008, PMID 18319725]
Upstream: BUB1B inhibits (-) CDC20 by physical interaction [Tang 2004, PMID 15525512] [Gutierrez 2006, PMID 16647857]
Upstream: MAD2L1 inhibits (-) CDC20 by physical interaction [Gutierrez 2006, PMID 16647857]
Upstream: MAD2L2 inhibits (-) CDC20 by physical interaction [Chun 2010, PMID 20074045]
Upstream: TP53 inhibits (-) CDC20 by transcription regulation [Banerjee 2009, PMID 19273532]
Upstream: APC/C-FZR1 inhibits (-) CDC20 by ubiquitination [Castro 2005, PMID 15678131]
Upstream: FBXO5 inhibits (-) CDC20 by physical interaction [Castro 2005, PMID 15678131]
Downstream: CDC20 inhibits (-) CycA by physical interaction, acting on CCNA2. Cdc20 protein causes cyclin A to be degraded regardless of whether the spindle checkpoint is active or not. [Wolthuis 2008, PMID 18471975]
Downstream: CDC20 activates (+) APC/C by physical interaction, acting on ANAPC11 [Fang 1998, PMID 9734353]
Interacts with: MXI1 [PMID 18022367]; FBXO5 (IP) [PMID 16189514]; HDAC6 (IP) [PMID 19167333]; KRT32 (Y2H) [PMID 17145710, 17353931]; KRT31 (Y2H) [PMID 17145710, 17353931]; KRT85 (Y2H) [PMID 17145710, 17353931]; KRT33A (Y2H) [PMID 17145710]; KRT33B (IP) [PMID 17353931]; MAD2L1 (IP) [PMID 16189514, 16525508]; RASSF1 (Y2H) [PMID 14743218, 17145710]; KRTAP19-5 (Y2H) [PMID 17145710, 17353931]; MAD2L2 (IP) [PMID 17719540, 20074045]; MAML3 (Y2H) [PMID 17145710]; YARS2 (Y2H) [PMID 17145710, 17353931]; CCDC59 (Y2H) [PMID 17145710, 17353931]; KRTAP9-2 (Y2H) [PMID 17145710, 17353931]; KRTAP9-3 (Y2H) [PMID 17145710, 17353931]; BUB1B (IP) [PMID 11030144]; CDC27 (IP) [PMID 16189514]